n CDP-ribitol + G13172 <=> n CMP + G13173
KEGG reaction R12869

Equation
n CDP-ribitol + G13172 <=> n CMP + G13173

Compounds
  CMP (C00055, C9H14N3O8P)
  CDP-ribitol (C00789, C14H25N3O15P2)

Pathways
  Teichoic acid biosynthesis (map00552)

Enzymes
  CDP-ribitol ribitolphosphotransferase (EC 2.7.8.14)

Orthologs
  CDP-ribitol ribitolphosphotransferase / teichoic acid ribitol-phosphate polymerase (tarL, K18704)

Comment
  Same as: R11621
